# MAGEA3-MAGEC2-TRIM28 complex

Organism: Homo sapiens
Source: CORUM
Cell line: HepG2 cells
Purification: coimmunoprecipitation
Reference: PMID 28394358

The MAGEA3-MAGEC2-TRIM28 complex promotes the Warburg effect and hepatocellular carcinoma progression by targeting Fructose-1,6-biphosphatase (FBP1) for degradation.

Subunits (3):
- TRIM28 (tripartite motif containing 28): Transcription intermediary factor 1-beta
- MAGEC2 (MAGE family member C2): Melanoma-associated antigen C2
- MAGEA3 (MAGE family member A3): Melanoma-associated antigen 3

Functions: ubiquitin ligase complex; ubiquitin-dependent protein catabolic process
Disease: FBP1 protein levels inversely correlate with TRIM28 expression in HCC patient specimens.
